Organism: Homo sapiens
Source: UbiBrowser, known E3 ligase substrates

Substrates (1):
- AURKA (aurora kinase A): PMID 23213400

E3 family: BTB_3
E3 ubiquitin ligase: KLHL18 (kelch like family member 18)
